Pathway: coenzyme A biosynthesis
Organism: Clostridium kluyveri (strain ATCC 8527 / DSM 555 / NBRC 12016 / NCIMB 10680 / K1)

Class: Cofactor biosynthesis

Sub-pathway: CoA from (R)-pantothenate
Step 1 of 5: Type III pantothenate kinase, gene coaX (CKL_0174), UniProt A5N4K7, EC 2.7.1.33
  (R)-pantothenate + ATP = (R)-4'-phosphopantothenate + ADP + H(+) [RHEA:16373]
  Cofactors: NH4(+), K(+)
  Location: Cytoplasm
  Evidence for the pathway: by sequence model
Step 4 of 5: Phosphopantetheine adenylyltransferase, gene coaD (CKL_1386), UniProt A5N7Z7, EC 2.7.7.3
  (R)-4'-phosphopantetheine + ATP + H(+) = 3'-dephospho-CoA + diphosphate [RHEA:19801]
  Cofactors: Mg(2+)
  Location: Cytoplasm
  Evidence for the pathway: by sequence model
